Cell Wall Biosynthesis

ModelSEED biochemistry holds 221 reactions in this class.

Broader classes: Cell Structure Biosynthesis

Narrower classes: Peptidoglycan Biosynthesis; Peptidoglycan Cross-Bridge Biosynthesis; Sugar Phosphate Biosynthesis; Teichoic Acid Biosynthesis; UDP-N-Acetylmuramoyl-Pentapeptide Biosynthesis; Vancomycin Resistance

Pathways whose reactions all fall in this class (37):
- 2-acetamido-4-amino-2,4,6-trideoxy-α-D-galactosyl-diphospho-ditrans,octacis-undecaprenol biosynthesis (4 reactions)
- cytidine-5'-diphosphate-glycerol biosynthesis (10 reactions)
- D-sorbitol biosynthesis I (3 reactions)
- dTDP-L-rhamnose biosynthesis (2 reactions)
- geranyl diphosphate biosynthesis (1 reactions)
- mono-trans, poly-cis decaprenyl phosphate biosynthesis (5 reactions)
- mycolyl-arabinogalactan-peptidoglycan complex biosynthesis (27 reactions)
- O-antigen building blocks biosynthesis (E. coli) (13 reactions)
- peptidoglycan biosynthesis I (meso-diaminopimelate containing) (13 reactions)
- peptidoglycan biosynthesis II (staphylococci) (21 reactions)
- peptidoglycan biosynthesis III (mycobacteria) (17 reactions)
- peptidoglycan biosynthesis IV (Enterococcus faecium) (20 reactions)
- peptidoglycan biosynthesis V (β-lactam resistance) (21 reactions)
- peptidoglycan cross-bridge biosynthesis I (S. aureus) (3 reactions)
- peptidoglycan cross-bridge biosynthesis II (E. faecium) (2 reactions)
- peptidoglycan cross-bridge biosynthesis III (Enterococcus faecalis) (2 reactions)
- peptidoglycan cross-bridge biosynthesis IV (Weissella viridescens) (2 reactions)
- peptidoglycan maturation (meso-diaminopimelate containing) (12 reactions)
- poly(3-O-β-D-glucopyranosyl-N-acetylgalactosamine 1-phosphate) wall teichoic acid biosynthesis (12 reactions)
- poly(glycerol phosphate) wall teichoic acid biosynthesis (17 reactions)
- poly(ribitol phosphate) wall teichoic acid biosynthesis I (B. subtilis) (18 reactions)
- poly(ribitol phosphate) wall teichoic acid biosynthesis II (S. aureus) (22 reactions)
- PRPP biosynthesis (1 reactions)
- superpathway of mycolyl-arabinogalactan-peptidoglycan complex biosynthesis (44 reactions)
- teichuronic acid biosynthesis (B. subtilis 168) (11 reactions)
- type I lipoteichoic acid biosynthesis (S. aureus) (25 reactions)
- type IV lipoteichoic acid biosynthesis (S. pneumoniae) (23 reactions)
- UDP-α-D-galactofuranose biosynthesis (5 reactions)
- UDP-α-D-galactose biosynthesis (3 reactions)
- UDP-α-D-glucuronate biosynthesis (from UDP-glucose) (2 reactions)
- UDP-N-acetyl-D-galactosamine biosynthesis I (2 reactions)
- UDP-N-acetyl-D-glucosamine biosynthesis I (9 reactions)
- UDP-N-acetylmuramoyl-pentapeptide biosynthesis I (meso-diaminopimelate containing) (10 reactions)
- UDP-N-acetylmuramoyl-pentapeptide biosynthesis II (lysine-containing) (11 reactions)
- UDP-N-acetylmuramoyl-pentapeptide biosynthesis III (meso-diaminopimelate containing) (9 reactions)
- vancomycin resistance I (3 reactions)
- vancomycin resistance II (3 reactions)